isocholate (cpd23430) in ModelSEED biochemistry

formula C24H39O5, charge -1, mass 408.0; SMILES C[C@H](CCC(=O)[O-])[C@H]1CC[C@H]2[C@@H]3[C@H](O)C[C@@H]4C[C@@H](O)CC[C@]4(C)[C@H]3C[C@H](O)[C@]12C; InChIKey BHQCQFFYRZLCQQ-UXWVVXDJSA-M

Synonyms: (3beta,5beta,7alpha,12alpha)-3,7,12-trihydroxycholan-24-oate; 3beta,7alpha,12alpha-trihydroxy-5beta-cholan-24-oate; isocholic acid

MetaCyc CPD-12451; ChEBI 87735

Formed in:
- NADH + H+ + 3-dehydrocholate <=> NAD + isocholate (rxn21855)
Consumed in:
- NADP + isocholate <=> NADPH + H+ + 3-dehydrocholate (rxn42013)